Emerging Roles of Pellino Family in Pattern Recognition Receptor Signaling
The Emerging Roles of Pellino Family in Pattern Recognition Receptor Signaling. E Zhang, et al. Front Immunol. 2022;13:728794. PMC8860249, F2

Pellino family in the Myd88-dependent TLR/IL-1R signaling. Upon IL-1 stimulation, Pellino1, Pellino2, and Pellino3 can interact with IRAK1, TRAF6, and TAK1 (, –). Pellino1 mediates the degradation of IRAK1 by K48-Ub, leading to the activation of TABs and TAK1 with the ultimate activation of NF-κB. Pellino2 leads the activation of NF-κB and JNK by successive K63-Ub and K48-Ub of IRAK1 and activation of TAK1. Pellino3 mediates the activation of JNK and p38 by K48-Ub, which leads to IRAK1 degradation and negatively regulates NF-κB activation by IRAK1 K63-Ub. In the TLR pathway, TRAF6 induces cIAPs K63-Ub to enhance TRAF3 K48-Ub degradation, elevating proinflammatory cytokine production by interrupting TRAF3 induced K48 ubiquitin-dependent degradation of c-Rel. Pellino1 can also mediate cIAPs K63-Ub to accelerate the production of proinflammatory cytokines in microglia. In macrophages, Pellino3 represses NF-κB activation by inhibiting TRAF6 downregulation. It also inhibits IRAK1 degradation via K63-Ub competing with K48-Ub of IRAK1, hindering NF-κB activation.

Possible Homo sapiens genes, matched automatically to the figure's text: MYD88, IRAK4, IRAK1, TRAF6, SMAD5, SMAD7, TAB2, REL, TLR2, TLR4, TRAF3, ELK1
Possible Mus musculus genes, matched automatically to the figure's text: Myd88, Irak4, Irak1, Traf6, Smad5, Smad7, Tab2, Rel, Tlr2, Tlr4, Traf3, Tab3
